MNXR161246: Phospholipid: diacylglycerol acyltransferase (16:1(9Z)/20:5(5Z,8Z,11Z,14Z,17Z)/22:6(4Z,7Z,10Z,13Z,16Z,19Z))

Reaction: 1,2-Diacyl-sn-glycerol(16:1(9Z)/20:5(5Z,8Z,11Z,14Z,17Z)) + Phosphatidylcholine(16:1(9Z)/22:6(4Z,7Z,10Z,13Z,16Z,19Z)) = 1-16:1(9Z)-2-lysophosphatidylcholine + Triacylglycerol (16:1(9Z)/20:5(5Z,8Z,11Z,14Z,17Z)/22:6(4Z,7Z,10Z,13Z,16Z,19Z))
Not balanced or not checked.

The same reaction in each source database:
- BiGG PLDAGAT_HDE_EPA_DHA_PC_3_c (Phospholipid: diacylglycerol acyltransferase (16:1(9Z)/20:5(5Z,8Z,11Z,14Z,17Z)/22:6(4Z,7Z,10Z,13Z,16Z,19Z))): 1-16:1(9Z)-2-lysophosphatidylcholine + Triacylglycerol (16:1(9Z)/20:5(5Z,8Z,11Z,14Z,17Z)/22:6(4Z,7Z,10Z,13Z,16Z,19Z)) = 1,2-Diacyl-sn-glycerol(16:1(9Z)/20:5(5Z,8Z,11Z,14Z,17Z)) + Phosphatidylcholine(16:1(9Z)/22:6(4Z,7Z,10Z,13Z,16Z,19Z))
